Organism: Saccharomyces cerevisiae S288C

Components:
- magnesium(2+) (CHEBI:18420)
- CDC36 (General negative regulator of transcription subunit 2, UniProt P06100)
- NOT3 (General negative regulator of transcription subunit 3, UniProt P06102)
- CDC39 (General negative regulator of transcription subunit 1, UniProt P25655)
- CCR4 (CCR4-Not complex 3'-5'-exoribonuclease subunit Ccr4, UniProt P31384)
- MOT2 (General negative regulator of transcription subunit 4, UniProt P34909)
- POP2 (Poly(A) ribonuclease POP2, UniProt P39008)
- CAF130 (Protein CAF130, UniProt P53280)
- CAF40 (Protein CAF40, UniProt P53829)
- NOT5 (General negative regulator of transcription subunit 5, UniProt Q12514)

EC: 3.1.13.4
PDB structures: 5ajd, 4B8A, 4CV5, 4B8C, 4BY6
EMDB maps: EMD-1901
Evidence: physical interaction evidence used in manual assertion (ECO:0000353); intact:EBI-2564777
References: PMID 15196896, PMID 21406554

Complex: CCR4-NOT mRNA deadenylase complex
Complex Portal accession: CPX-1800

Major cellular mRNA deadenylase complex, removing polyA tails that protect transcripts from degradation and promotes translation in the cytoplasm. The complex is linked to various cellular processes including bulk mRNA degradation, miRNA-mediated repression, translational repression during translational initiation, and general transcription regulation, potentially by promoting the resumption of elongation of arrested RNAPII when it encounters transcriptional blocks in vivo.

Properties: L-shaped, with two arms of 180A and 190A and a central hinge domain. The shorter arm is thought to be mainly formed by the Not proteins, whereas the longer, thinner arm, contains CAF40 and CAF130. CAF1 binds to the middle part of NOT1 and brings CCR4 to the scaffold

Gene Ontology: CCR4-NOT core complex (GO:0030015); nuclear-transcribed mRNA poly(A) tail shortening (GO:0000289); positive regulation of transcription elongation from RNA polymerase II promoter (GO:0032968); poly(A)-specific ribonuclease activity (GO:0004535)